Organism: Escherichia coli K-12 MG1655
Source: RegulonDB 14.5
Location: 890913-893433, forward strand
Promoter sequences: the transcription start is the capital letter

Genes in order:
1. ybjC (b0850): DUF1418 domain-containing protein YbjC
2. nfsA (b0851): NADPH-dependent nitro/quinone reductase NfsA
3. rimK (b0852): ribosomal protein S6 modification protein
4. ybjN (b0853): protein YbjN

Transcription units:
- ybjN, from promoter ybjNp. Unrated evidence.
- ybjC, nfsA, rimK, ybjN, from promoter ybjCp (sigma70), start -21 from ybjC, sequence ttaattgctaaaagctataactgttaaacacaatacagtgaaaagttttagactgaaggcTcactttgcagagggaagcgt; activated by SoxS, MarA, Rob; repressed by OxyR. Strong evidence, PMID 11741843, 2570347.
- rimK, ybjN, from promoter rimKp (sigma70), start -91 from rimK, sequence ctggagcgatcatatccgccgaacaatcattaaagaaagccgcccatttattctggattaTttgcacaaacagggttgggc. Strong evidence, PMID 2570347, 31964733.

Operon: ybjC-nfsA-rimK-ybjN
